Pathway: UDP-N-acetyl-alpha-D-glucosamine biosynthesis
Organism: Prochlorococcus marinus (strain SARG / CCMP1375 / SS120)

Class: Nucleotide-sugar biosynthesis

Sub-pathway: N-acetyl-alpha-D-glucosamine 1-phosphate from alpha-D-glucosamine 6-phosphate (route II)
Step 2 of 2: Bifunctional protein GlmU, gene glmU (Pro_1050), UniProt Q7VBP2, EC 2.7.7.23, 2.3.1.157
  alpha-D-glucosamine 1-phosphate + acetyl-CoA = N-acetyl-alpha-D-glucosamine 1-phosphate + CoA + H(+) [RHEA:13725]
  N-acetyl-alpha-D-glucosamine 1-phosphate + UTP + H(+) = UDP-N-acetyl-alpha-D-glucosamine + diphosphate [RHEA:13509]
  Cofactors: Mg(2+)
  Location: Cytoplasm
  Evidence for the pathway: by sequence model

Sub-pathway: UDP-N-acetyl-alpha-D-glucosamine from N-acetyl-alpha-D-glucosamine 1-phosphate
Step 1 of 1: Bifunctional protein GlmU, gene glmU (Pro_1050), UniProt Q7VBP2, EC 2.7.7.23, 2.3.1.157
  alpha-D-glucosamine 1-phosphate + acetyl-CoA = N-acetyl-alpha-D-glucosamine 1-phosphate + CoA + H(+) [RHEA:13725]
  N-acetyl-alpha-D-glucosamine 1-phosphate + UTP + H(+) = UDP-N-acetyl-alpha-D-glucosamine + diphosphate [RHEA:13509]
  Cofactors: Mg(2+)
  Location: Cytoplasm
  Function: Catalyzes the last two sequential reactions in the de novo biosynthetic pathway for UDP-N-acetylglucosamine (UDP-GlcNAc). The C-terminal domain catalyzes the transfer of acetyl group from acetyl coenzyme A to glucosamine-1-phosphate (GlcN-1-P) to produce N-acetylglucosamine-1-phosphate (GlcNAc-1-P), which is converted into UDP-GlcNAc by the transfer of uridine 5-monophosphate (from uridine 5-triphosphate), a reaction catalyzed by the N-terminal domain.
  Evidence for the pathway: by sequence model
